MNXR166136: S-adenosyl-L-methionine:xanthotoxol O-methyltransferase

Reaction: S-adenosyl-L-homocysteine (MNXM1102167) + H(+) (MNXM1) + an 8-methoxyfurocoumarin (MNXM739515) = S-adenosyl-L-methionine (MNXM1363767) + an 8-hydroxyfurocoumarin (MNXM739513)
Mass and charge balanced.
Compounds:
- S-adenosyl-L-homocysteine (MNXM1102167; chebi:57856), C14H20N6O5S, charge 0, SMILES NC1=NC=NC2=C1N=CN2[C@@H]1O[C@H](CSCC[C@H]([NH3+])C(=O)[O-])[C@@H](O)[C@H]1O
- H(+) (MNXM1; mnx:PROTON), H, charge 1, SMILES [H+]
- an 8-methoxyfurocoumarin (MNXM739515; chebi:52028), C12H3O4*5, charge 0, SMILES [*]C1=C([*])C2=C([*])C3=C(OC(=O)C([*])=C3[*])C(OC)=C2O1
- S-adenosyl-L-methionine (MNXM1363767; chebi:59789), C15H23N6O5S, charge 1, SMILES C[S+](CC[C@H]([NH3+])C(=O)[O-])C[C@H]1O[C@@H](N2C=NC3=C2N=CN=C3N)[C@H](O)[C@@H]1O
- an 8-hydroxyfurocoumarin (MNXM739513; chebi:52025), C11HO4*5, charge 0, SMILES [*]C1=C([*])C2=C([*])C3=C(OC(=O)C([*])=C3[*])C(O)=C2O1
EC numbers: 2.1.1.70 (8-hydroxyfuranocoumarin 8-O-methyltransferase)

The same reaction in each source database:
- Rhea 21244: an 8-hydroxyfurocoumarin + S-adenosyl-L-methionine = an 8-methoxyfurocoumarin + S-adenosyl-L-homocysteine + H(+)
- ModelSEED rxn17431 (S-adenosyl-L-methionine:xanthotoxol O-methyltransferase; 2.1.1.70-RXN.c; 8-hydroxyfuranocoumarin 8-O-methyltransferase; S-adenosyl-L-methionine-xanthotoxol O-methyltransferase; S-adenosyl-L-methionine:8-hydroxyfuranocoumarin 8-O-methyltransferase; S-adenosyl-L-methionine:8-hydroxyfurocoumarin 8-O-methyltransferase; SAM:xanthotoxol O-methyltransferase; XMT; furanocoumarin 8-O-methyl-transferase; furanocoumarin 8-methyltransferase; xanthotoxol 8-O-methyltransferase; xanthotoxol O-methyltransferase; xanthotoxol methyltransferase): S-Adenosyl-L-methionine + 8-Hydroxyfurocoumarins = S-Adenosyl-homocysteine + H+ + 8-Methoxyfurocoumarins
